Xrcc5: innate immunity interactions
Curated in InnateDB. Organism: Mus musculus.

- Il2 interacts with Xrcc5 (physical association; Il2 dna). chromatin immunoprecipitation assays, spleen, PMID 17389650